Pathway figure: Proposed model of BR signaling in rice as compared with that in Arabidopsis
Paper: Rice qGL3/OsPPKL1 Functions with the GSK3/SHAGGY-Like Kinase OsGSK3 to Modulate Brassinosteroid Signaling. Xiuying Gao, et al. Plant Cell. 2019 May;31(5):1077-1093. PMC6533024, F8
Automatic matches of the figure's words to Homo sapiens gene names (unchecked): BAK1, BIN2

Caption: A proposed model of BR signaling in rice as compared with that in Arabidopsis. (Left) BR signal transduction pathway in Arabidopsis. BR directly interacts with BRI1 and BAK1 to form the BRI1-BAK1 complex. The active BSKs phosphorylates BSU1. BSU1 dephosphorylates BIN2 and triggers its degradation. BZR1 is phosphorylated and inhibited by BIN2. (Right) BR signaling pathway in rice. BR binding to OsBRI1 promotes association with OsBAK1. qGL39311 dephosphorylates and stabilizes OsGSK3, but qGL3N411 lacks this activity. OsGSK3 phosphorylates OsBZR1 and inhibits its activity. Protein names in red text indicate positive roles in BR signaling, whereas those in green text denote negative roles. BAK1, BRI1-ASSOCIATED RECEPTOR KINASE1; BRI1, BRASSINOSTEROID-INSENSITIVE1; the “P” in orange circles indicate phosphorylation.
